MNXR132700: Acetyl-CoA:histone acetyltransferase

Reaction: acetyl-CoA + histone = Histone N6-acetyl-L-lysine + CoA
Not balanced or not checked.
Compounds:
- acetyl-CoA (MNXM1104266; chebi:57288), C23H34N7O17P3S, charge -4, SMILES CC(=O)SCCNC(=O)CCNC(=O)[C@H](O)C(C)(C)COP(=O)([O-])OP(=O)([O-])OC[C@H]1O[C@@H](N2C=NC3=C2N=CN=C3N)[C@H](O)[C@@H]1OP(=O)([O-])[O-]
- histone (MNXM94345; chebi:15358)
- Histone N6-acetyl-L-lysine (MNXM4614; keggC:C01997), C9H15N3O3*2, charge 0, SMILES [*]NC(=O)[C@H](CCCCNC(C)=O)NC([*])=O
- CoA (MNXM727276; chebi:57287), C21H32N7O16P3S, charge -4, SMILES CC(C)(COP(=O)([O-])OP(=O)([O-])OC[C@H]1O[C@@H](N2C=NC3=C2N=CN=C3N)[C@H](O)[C@@H]1OP(=O)([O-])[O-])[C@@H](O)C(=O)NCCC(=O)NCCS
EC numbers: 2.3.1.48 (histone acetyltransferase)

The same reaction in each source database:
- SABIO-RK 3336: Acetyl-CoA + Histone = Coenzyme A + Acetylhistone
- ModelSEED rxn06410 (Acetyl-CoA:histone acetyltransferase): Acetyl-CoA + Histone = CoA + Acetylhistone
